A biosynthetic gene cluster
Organism: Streptomyces sp. DM14 (NCBI taxon 1912)
Biosynthetic class: NRPS, Type I (thioesterases dml44 (Type II), dmlD (Type I); release by macrolactonization [doi:10.1021/acs.jnatprod.1c00837]); PKS, Type II arylpolyene
Locus: PV454338.1, positions 1-104074. Evidence linking the locus to the compound: Homology-based prediction [doi:10.1021/acs.jnatprod.1c00837]
Annotation: completeness unknown, quality questionable.

References: doi:10.1021/acs.jnatprod.1c00837

This cluster makes Nyuzenamide C (MIBiG BGC0003326).

Compounds
Nyuzenamide C:  C66H79N11O19, 1326.5554 Da; SMILES CC(C)C[C@H](C(N[C@@H](O)C(N[C@H]([C@@H](O)C1=CC2=C(O)C=C1)C(N[C@H](CC(N)=O)C3=O)=O)=O)=O)NC([C@@H]4CCCN4C([C@H]([C@H](C5=CC=CC=C5)O)NC(CNC([C@H](C(C)C)NC([C@H](C6=CC=C(O2)C=C6)NC([C@H]([C@@H](C)O3)NC(/C=C/C7=CC=CC=C7[C@@H]8[C@@H](C)O8)=O)=O)=O)=O)=O)=O)=O; bioactivity: Other; structure evidence: Chemical derivatisation [doi:10.1021/acs.jnatprod.1c00837]; NMR [doi:10.1021/acs.jnatprod.1c00837]; Mass spectrometry [doi:10.1021/acs.jnatprod.1c00837]